MNXR202577: reaction in the MetaNetX namespace

Reaction: NADH + 2-oxoglutarate + H(+) + NH4(+) = D-glutamate + NAD(+) + H2O
Mass and charge balanced.

The same reaction in each source database:
- Rhea 77023: D-glutamate + NAD(+) + H2O = 2-oxoglutarate + NH4(+) + NADH + H(+)
